Organism: Pseudomonas aeruginosa PAO1
Location: Cytoplasmic Membrane
General function: protein secretion

## Gene Ontology
Component: membrane
Process: protein secretion

Protein: probable secretion protein (PA4142)